Caption: Mammalian visual cycle. The concentration of all-trans-retinal (ATR) is dependent on two processes: i) retinal release during the photocycle in the rod outer segment (ROS) and ii) retinal removal by a regeneration pathway in the retinal pigment epithelium (RPE) as schematically shown on the left. Continuous exposure to light leads to the accumulation of ATR (right, top), which initiates rhodopsin deactivation by arrestin (arr). Arrestin binding slows down the retinal release, which gives ample time to retinal dehydrogenase (RDH) to remove excess ATR by converting it to all-trans-retinol (right, bottom).
Paper: Influence of arrestin on the photodecay of bovine rhodopsin. Deep Chatterjee, et al. Angew Chem Int Ed Engl. ;54(46):13555-13560. PMC4685475, F1
Pathway figure: Mammalian visual cycle
